Emerging agents that target signaling pathways to eradicate colorectal cancer stem cells
Emerging agents that target signaling pathways to eradicate colorectal cancer stem cells. Valdenizia R. Silva, et al. Cancer Commun (Lond). 2021 Dec;41(12):1275-1313. PMC8696218, F8

The TGF‐β/Smad signaling pathway. During activation, TGF‐β ligands bind to TGFBR2, which phosphorylates TGFBR1. TGFBR1 then phosphorylates receptor‐regulated Smads (Smad2/3) that bind to Smad4. This complex is translocated to the cell nucleus and acts as a transcription factor to regulate target gene expression. Abbreviations: SNAI1, snail family transcriptional repressor 1; TGFBR1, TGF‐β receptor type 1; TGFBR2, TGF‐β receptor type 2; TGF‐β, transforming growth factor‐β; TWIST1, twist family BHLH transcription factor 1; ZEB1, zinc finger e‐box binding homeobox 1

Possible Homo sapiens genes, matched automatically to the figure's text: TGFBR2, TGFBR1, SMAD2, SMAD3, SMAD4, SMAD7, SNAI1, ZEB1, TWIST1
Possible Mus musculus genes, matched automatically to the figure's text: Tgfbr2, Tgfbr1, Smad2, Smad3, Smad4, Smad7, Snai1, Zeb1, Twist1
